Data on one enzyme class from the literature (BRENDA)

Natural substrates and products:
- (S)-beta-macrocarpene + 3 O2 + 3 [reduced NADPH-hemoprotein reductase] -> zealexin A1 + 4 H2O + 3 [oxidized NADPH-hemoprotein reductase] (the enzyme sequentially oxidizes (S)-beta-macrocarpene via alcohol and aldehyde intermediates to form zealexin A1, a maize phytoalexin that provides biochemical protection against fungal infection, overall reaction); Zea mays [Mao 2016]

Substrates and products:
- (4S)-4-(5,5-dimethylcyclohex-1-en-1-yl)cyclohex-1-ene-1-carbaldehyde + O2 + [reduced NADPH-hemoprotein reductase] -> zealexin A1 + H2O + [oxidized NADPH-hemoprotein reductase] (the enzyme sequentially oxidizes(S)-beta-macrocarpene via alcohol and aldehyde intermediates to form zealexin A1); Zea mays [Mao 2016]
- (S)-beta-macrocarpene + 3 O2 + 3 [reduced NADPH-hemoprotein reductase] -> zealexin A1 + 4 H2O + 3 [oxidized NADPH-hemoprotein reductase] (the enzyme sequentially oxidizes(S)-beta-macrocarpene via alcohol and aldehyde intermediates to form zealexin A1, overall reaction); Zea mays [Mao 2016]
- (S)-beta-macrocarpene + O2 + [reduced NADPH-hemoprotein reductase] -> [(4S)-4-(5,5-dimethylcyclohex-1-en-1-yl)-cyclohex-1-en-1-yl]methanol + H2O + [oxidized NADPH-hemoprotein reductase] (the enzyme sequentially oxidizes(S)-beta-macrocarpene via alcohol and aldehyde intermediates to form zealexin A1); Zea mays [Mao 2016]
- [(4S)-4-(5,5-dimethylcyclohex-1-en-1-yl)-cyclohex-1-en-1-yl] methanol + O2 + [reduced NADPH-hemoprotein reductase] -> (4S)-4-(5,5-dimethylcyclohex-1-en-1-yl)cyclohex-1-ene-1-carbaldehyde + 2 H2O + [oxidized NADPH-hemoprotein reductase] (the enzyme sequentially oxidizes(S)-beta-macrocarpene via alcohol and aldehyde intermediates to form zealexin A1); Zea mays [Mao 2016]

Cofactors:
- cytochrome P-450 (a cytochrome P-450 (heme thiolate) enzyme); Zea mays [Mao 2016]

Function:
- metabolism (the enzyme sequentially oxidizes (S)-beta-macrocarpene via alcohol and aldehyde intermediates to form zealexin A1, a maize phytoalexin that provides biochemical protection against fungal infection); Zea mays [Mao 2016]
- physiological function (the enzyme sequentially oxidizes (S)-beta-macrocarpene via alcohol and aldehyde intermediates to form zealexin A1, a maize phytoalexin that provides biochemical protection against fungal infection); Zea mays [Mao 2016]

Expression:
- up-regulated (transcription is strongly induced by fungal infection); Zea mays [Mao 2016]

Cloning:
- CYP71Z18 is expressed in the C41 (DE3) OverExpress strain of Escherichia coli (Lucigen); Zea mays [Mao 2016]

Enzyme: EC 1.14.14.160: zealexin A1 synthase.
Protein:
- CYP71Z18 (B4FVP3); Zea mays [Mao 2016]
Names used:
- CYP71Z18; Zea mays [Mao 2016]

References:
[Mao 2016] Mao, H.; Liu, J.; Ren, F.; Peters, R.J.; Wang, Q. Characterization of CYP71Z18 indicates a role in maize zealexin biosynthesis (2016), Phytochemistry, 121, 4-10 .